YLL054C (SGD:S000003977)
GO-CAM causal activity model. Organism: Saccharomyces cerevisiae S288C.

Annotated activities:
- YLL054C has DNA-binding transcription factor activity, RNA polymerase II-specific [PMID 11113969]
- YLL054C has no recorded biological process [GO_REF:0000015]
- YLL054C has sequence-specific DNA binding [PMID 19111667]
- YLL054C has zinc ion binding [PMID 30358795]
Other statements:
- YLL054C has no recorded location [GO_REF:0000015]